Lead
Caenorhabditis elegans, Comparative Toxicogenomics Database, MeSH D007854

Lead results in decreased expression of mRNA:
- ceh-14, tax-2, tax-4, ttx-1 (PMID 23638060)

Lead results in increased expression of mRNA:
- ctl-1, lys-7, mtl-1 (PMID 21656642)

Lead results in increased activity of promoter:
- cyp-34A9 (PMID 22037694)

Interactions in context:
- CAT-2 protein results in increased susceptibility to Lead (PMID 35724878)
- Selenium inhibits the reaction [Lead results in decreased expression of CEH-14 mRNA] (PMID 23638060)
- MTL-1 protein affects the susceptibility to Lead (PMID 21124968)
- MTL-2 protein affects the susceptibility to Lead (PMID 21124968)
- Selenium inhibits the reaction [Lead results in decreased expression of TAX-2 mRNA] (PMID 23638060)
- Selenium inhibits the reaction [Lead results in decreased expression of TAX-4 mRNA] (PMID 23638060)
- Selenium inhibits the reaction [Lead results in decreased expression of TTX-1 mRNA] (PMID 23638060)

Effects on cell and tissue processes:
- [CAT-2 protein results in increased susceptibility to Lead] which results in decreased locomotion involved in locomotory behavior, in Body Regions (PMID 35724878)
- Ethanol inhibits the reaction [[CAT-2 protein results in increased susceptibility to Lead] which results in decreased locomotion involved in locomotory behavior], in Body Regions (PMID 35724878)
- [lead nitrate results in increased abundance of Lead] which results in decreased locomotion involved in locomotory behavior, in Body Regions (PMID 35724878)
- Lead results in decreased locomotory behavior (PMID 23638060)
- Selenium inhibits the reaction [Lead results in decreased locomotory behavior] (PMID 23638060)
